9 reactions in ModelSEED biochemistry, ordered through shared intermediates.

1. IMP:NAD+ oxidoreductase (rxn00834): H2O + NAD + IMP <=> NADH + H+ + XMP. EC 1.1.1.205
2. Xanthosine 5'-phosphate phosphohydrolase (rxn01961): H2O + XMP <=> Phosphate + Xanthosine. EC 3.1.3.5; dG'0 -3.4 +/- 0.6 kcal/mol (eQuilibrator)
3. Xanthosine:orthophosphate ribosyltransferase (rxn01649): Phosphate + Xanthosine <=> XAN + Ribose 1-phosphate. EC 2.4.2.-, 2.4.2.1; dG'0 2.6 +/- 0.0 kcal/mol (openTECR)
4. xanthine:NAD+ oxidoreductase (rxn01522): H2O + NAD + XAN <=> NADH + H+ + Urate. EC 1.1.1.204, 1.17.1.4
5. Urate:oxygen oxidoreductase (rxn01523): H2O + O2 + Urate => H2O2 + 5-Hydroxyisourate. EC 1.7.3.3
6. 5-hydroxyisourate amidohydrolase (rxn04453): H2O + 5-Hydroxyisourate => H+ + 5-Hydroxy-2-oxo-4-ureido-2,5-dihydro-1H-imidazole-5-carboxylate. EC 3.5.2.17
7. 2-oxo-4-hydroxy-4-carboxy-5-ureidoimidazoline decarboxylase (rxn04456): H+ + 5-Hydroxy-2-oxo-4-ureido-2,5-dihydro-1H-imidazole-5-carboxylate => CO2 + Allantoin. EC 4.1.1.-
8. unnamed reaction (rxn46850): H2O2 => H2O + O2 + Urate. EC 1.7.3.3
9. RXN-6201.x (rxn24134): H+ + 5-Hydroxy-2-oxo-4-ureido-2,5-dihydro-1H-imidazole-5-carboxylate => CO2 + (S)(+)-Allantoin. EC 4.1.1.97

The MetaCyc pathway above is ureide biosynthesis.
Classes: Amine and Polyamine Biosynthesis; Degradation/Utilization/Assimilation
Contains: inosine 5'-phosphate degradation; urate conversion to allantoin I